ITGB5 (Homo sapiens): relations recorded in PhosphoSitePlus

ITGB5 has its phosphorylation controlled by PAK4 [PMID 20507994].